Diagram showing that radioresistance is associated with repression of apoptosis pathway by upregulation of Bcl-XL and Bcl-2 and downregulation of Caspase-3, Caspase-7, Cleaved PARP and Bax in CaP-RR cells
PI3K/Akt/mTOR pathway inhibitors enhance radiosensitivity in radioresistant prostate cancer cells through inducing apoptosis, reducing autophagy, suppressing NHEJ and HR repair pathways. L Chang, et al. Cell Death Dis. 2014 Oct;5(10):e1437. PMC4237243, F6
